# BirA regulon

Organism: Desulfovibrio vulgaris Hildenborough
Source: RegPrecise 3
Regulator type: Transcription factor
Regulation mode: repressor
Size: 9 genes in 2 operons
Method: comparative genomics reconstruction; positions are relative to the first gene's start codon

Regulated operons:
- birA. Site: CTGTCAACG-(15)-GGTTTACAA at -38 (score 8.5). Genes: birA (DVU2557): Biotin-protein ligase (EC 6.3.4.15) / Biotin operon repressor.
- bioB-bioA-DVU2560-fabG-acpP-fabF-bioF-bioD. Site: TTGTAAACC-(15)-CGTTGACAG at -230 (score 8.5). Genes: bioB (DVU2558): Biotin synthase (EC 2.8.1.6); bioA (DVU2559): Adenosylmethionine-8-amino-7-oxononanoate aminotransferase (EC 2.6.1.62); DVU2560: conserved domain protein; fabG (DVU2561): 3-oxoacyl-[acyl-carrier protein] reductase (EC 1.1.1.100); acpP (DVU2562): acyl carrier protein, putative; fabF (DVU2563): 3-oxoacyl-[acyl-carrier-protein] synthase, KASII (EC 2.3.1.41); bioF (DVU2564): 8-amino-7-oxononanoate synthase (EC 2.3.1.47); bioD (DVU2565): Dethiobiotin synthetase (EC 6.3.3.3).

Biological process: Biotin biosynthesis
Effector: Biotin
Regulator family: BirA
Regulator locus tag: DVU2557
Regulog: BirA - Desulfovibrionales
